RHEA:26217: abieta-7,13-diene hydroxylase

Enzyme classification: EC 1.14.14.144, abieta-7,13-diene hydroxylase
Equation: abieta-7,13-diene + reduced [NADPH--hemoprotein reductase] + O2 = abieta-7,13-dien-18-ol + oxidized [NADPH--hemoprotein reductase] + H2O + H(+)
Left side:
- abieta-7,13-diene: CHEBI:30232; formula C20H32, charge 0; SMILES CC(C)C1=CC2=CC[C@H]3C(C)(C)CCC[C@]3(C)[C@H]2CC1
- reduced [NADPH--hemoprotein reductase]: GENERIC:11964; reactive part FMNH2 (CHEBI:57618)
- O2 [dioxygen]: CHEBI:15379; formula O2, charge 0; SMILES O=O
Right side:
- abieta-7,13-dien-18-ol [abietol]: CHEBI:29510; formula C20H32O, charge 0; SMILES CC(C)C1=CC2=CC[C@H]3[C@](C)(CO)CCC[C@]3(C)[C@H]2CC1
- oxidized [NADPH--hemoprotein reductase]: GENERIC:11965; reactive part FMN (CHEBI:58210)
- H2O [water]: CHEBI:15377; formula H2O, charge 0; SMILES O
- H(+) [hydron]: CHEBI:15378; formula H, charge 1; SMILES [H+]
Reaction SMILES (left to right): [H][C@]12CCC(C(C)C)=C/C1=C/C[C@@]1([H])C(C)(C)CCC[C@]21C.CC1=C(C)C=C2C(=C1)NC1=C(NC(=O)NC1=O)N2C[C@H](O)[C@H](O)[C@H](O)COP(=O)([O-])[O-].O=O>>[H][C@@]12CC=C3C=C(C(C)C)CC[C@]3([H])[C@@]1(C)CCC[C@@]2(C)CO.CC1=C(C)C=C2C(=C1)/N=C1/C(=O)[N-]C(=O)N=C1N2C[C@H](O)[C@H](O)[C@H](O)COP(=O)([O-])[O-].[H]O[H].[H+]
Status: approved, chemically balanced.
Gene Ontology function: GO:0036189 abieta-7,13-diene hydroxylase activity
Cross-references: MetaCyc RXN-8507; KEGG R06351

Literature: PMID:12232380, PMID:8311462
